Kinetic measurements of one enzymatic reaction
Homo sapiens: lactoylglutathione lyase (EC 4.4.1.5).
  forward direction; rate law Michaelis-Menten; recombinant; pH 7, 27 °C; Km(Trypanothione-methylglyoxal hemithioacetal) 0.00013 ± 1.2e-05 M, kcat/Km(Trypanothione-methylglyoxal hemithioacetal) 8e+05 M^-1 s^-1, kcat 104 ± 6 s^-1, concentration(unknown compound) 0 to 2e-07 M
Leishmania infantum: lactoylglutathione lyase (EC 4.4.1.5).
  forward direction; rate law Michaelis-Menten; pH 6.8, 30 °C; concentration(unknown compound) 0.0075 mg/ml, Vmax 3.167e-06 ± 3.333e-07 mol s^-1 g^-1, Km(Trypanothione-methylglyoxal hemithioacetal) 0.00024 ± 4e-05 M, concentration(Trypanothione-methylglyoxal hemithioacetal) 3.5e-05 to 0.00097 M
Leishmania major: lactoylglutathione lyase (EC 4.4.1.5).
  forward direction; rate law Michaelis-Menten; recombinant; pH 7, 27 °C; Km(Trypanothione-methylglyoxal hemithioacetal) 7.1e-05 ± 5e-06 M, concentration(unknown compound) 0 to 2e-07 M, kcat 1070 ± 40 s^-1, kcat/Km(Trypanothione-methylglyoxal hemithioacetal) 1.5e+07 M^-1 s^-1
Trypanosoma cruzi: lactoylglutathione lyase (EC 4.4.1.5).
  forward direction; recombinant; pH 7, 27 °C; Km(Trypanothione-methylglyoxal hemithioacetal) 0.000109 ± 1e-05 M, kcat 363 ± 33 s^-1, kcat/Km(Trypanothione-methylglyoxal hemithioacetal) 3.3e+06 M^-1 s^-1
  forward direction; rate law Competitive inhibition; recombinant; pH 7, 27 °C; concentration(S-4-Bromobenzylglutathionylspermidine) 0 to 1.26e-05 M, Ki(S-4-Bromobenzylglutathionylspermidine) 5.4e-06 ± 6e-07 M, concentration(Trypanothione-methylglyoxal hemithioacetal) 2.5e-05 to 0.000125 M

Reaction: Trypanothione-methylglyoxal hemithioacetal <-> (R)-S-Lactoyltrypanothione (SABIO-RK)